Bile salt
KEGG compound C01558
Also called: Bile acid

## Properties
- Formula: C24H40O5
- Exact mass: 408.2876
- Mol weight: 408.57

## Pathways
- Fat digestion and absorption (map04975)
- Vitamin digestion and absorption (map04977)

## Cross-references
- PubChem: 4716
- ChEBI: 22868 3098
- J-GLOBAL: J8.604E
